Ankk1 (MGI:MGI:3045301)
GO-CAM causal activity model. Organism: Mus musculus.

Annotated activities:
- Ankk1 acts causally upstream of or within regulation of cell cycle process (occurs in forebrain neuroblast) [direct assay: PMID 27166167]
- Ankk1 acts causally upstream of or within regulation of cell cycle process (occurs in neuroblast (sensu Vertebrata)) [sequence orthology: PMID 27166167]
Other statements:
- Ankk1 (located in cell projection (part of neural stem cell)) [direct assay: PMID 27166167]
- Ankk1 (located in cell projection (part of neuroblast (sensu Vertebrata))) [direct assay: PMID 27166167]
- Ankk1 (located in cytoplasm) [direct assay: PMID 27166167]
- Ankk1 (located in nucleus (part of neural stem cell)) [direct assay: PMID 27166167]
- Ankk1 (located in nucleus (part of neuroblast (sensu Vertebrata))) [sequence orthology: PMID 27166167]
- neuroblast (sensu Vertebrata)